Organism: Cupriavidus metallidurans (strain ATCC 43123 / DSM 2839 / NBRC 102507 / CH34) (Ralstonia metallidurans)

Sub-pathway: AMP from ADP
Step 1 of 1: Adenylate kinase, gene adk (Rmet_0532), UniProt Q1LR08, EC 2.7.4.3
  AMP + ATP = 2 ADP [RHEA:12973]
  Location: Cytoplasm
  Evidence for the pathway: by sequence model

Sub-pathway: AMP from adenine
Step 1 of 1: Adenine phosphoribosyltransferase, gene apt (Rmet_0311), UniProt Q1LRM9, EC 2.4.2.7
  AMP + diphosphate = 5-phospho-alpha-D-ribose 1-diphosphate + adenine [RHEA:16609]
  Location: Cytoplasm
  Evidence for the pathway: by sequence model

Pathway: AMP biosynthesis via salvage pathway (purine metabolism) in Cupriavidus metallidurans (strain ATCC 43123 / DSM 2839 / NBRC 102507 / CH34) (Ralstonia metallidurans).
